# Exodeoxyribonuclease III (xthA, b1749, UniProt P09030)

Organism: Escherichia coli K-12 MG1655
EC: 3.1.11.2
General function: nucleic acid phosphodiester bond hydrolysis
Specific function: Major apurinic-apyrimidinic endonuclease of E.coli. It removes the damaged DNA at cytosines and guanines by cleaving on the 3'-side of the AP site by a beta-elimination reaction. It exhibits 3'-5'-exonuclease, 3'-phosphomonoesterase, 3'-repair diesterase and ribonuclease H activities.

## Gene Ontology
Function: base-excision repair; cellular response to DNA damage stimulus; DNA binding; DNA-(apurinic or apyrimidinic site) lyase activity; double-stranded DNA 3'-5' exodeoxyribonuclease activity; exodeoxyribonuclease III activity; exonuclease activity; intracellular; metal ion binding; nucleic acid phosphodiester bond hydrolysis